3-deoxy-D-manno-octulosonate biosynthesis in Shewanella sediminis (strain HAW-EB3)

Class: Carbohydrate biosynthesis

Sub-pathway: 3-deoxy-D-manno-octulosonate from D-ribulose 5-phosphate
Step 2 of 3: 2-dehydro-3-deoxyphosphooctonate aldolase, gene kdsA (Ssed_3450), UniProt A8FYY1, EC 2.5.1.55
  D-arabinose 5-phosphate + phosphoenolpyruvate + H2O = 3-deoxy-alpha-D-manno-2-octulosonate-8-phosphate + phosphate [RHEA:14053]
  Location: Cytoplasm
  Evidence for the pathway: by sequence model
